Data on one enzyme class from the literature (BRENDA)
Reaction: Random hydrolysis of (1->3)-alpha-D-galactosidic linkages in Aerobacter aerogenes capsular polysaccharide
Natural substrates and products in Klebsiella phage KP32: the enzymes have high specificity for the capsular serotypes K3 and K21 [Majkowska-Skrobek 2018]
Function in Klebsiella phage KP32: physiological function (the enzyme decreases Klebsiella pneumoniae resistance to innate defense mechanisms and strongly affects the virulence of Klebsiella pneumoniae with the corresponding K3 and K21 capsular serotypes. The enzyme considerably increases the lifespan of Galleria mellonella larvae infected with Klebsiella pneumoniae in a time- and strain-dependent manner) [Majkowska-Skrobek 2018]
Subunits in Klebsiella phage KP32: trimer (3 * 62000, SDS-PAGE) [Majkowska-Skrobek 2018]; trimer (3 * 83000, SDS-PAGE) [Majkowska-Skrobek 2018]
Molecular weight in Klebsiella phage KP32: 179400 Da (gel filtration) [Majkowska-Skrobek 2018]; 259500 Da (gel filtration) [Majkowska-Skrobek 2018]
pH optimum in Klebsiella phage KP32: 8 [Majkowska-Skrobek 2018]
pH range in Klebsiella phage KP32: 7-9 (more than 70% activity between pH 7.0 and 9.0) [Majkowska-Skrobek 2018]
Temperature optimum in Klebsiella phage KP32: 37 °C [Majkowska-Skrobek 2018]
Temperature range in Klebsiella phage KP32: 18-50 °C (the enzyme maintains more than 95% of its activity between 18 and 45°C. At 50°C the enzyme activity drops to 16.7%) [Majkowska-Skrobek 2018]; 18-50 °C (the enzyme maintains more than 95% of its activity between 18 and 45°C. At 50°C, the enzyme displays more than 90% of its activity) [Majkowska-Skrobek 2018]
pH stability in Klebsiella phage KP32: 6 (after an incubation for 1 h under acidic conditions (pH 6.0 and below), less than 30% of the original activity is preserved) [Majkowska-Skrobek 2018]
Thermal stability in Klebsiella phage KP32: 56 °C (melting temperature) [Majkowska-Skrobek 2018]; 74 °C (melting temperature) [Majkowska-Skrobek 2018]
Stability in Klebsiella phage KP32: the enzyme is not resistant against denaturation by SDS at room temperature and against digestion by trypsin [Majkowska-Skrobek 2018]; the enzyme is resistant against denaturation by SDS at room temperature and against digestion by trypsin [Majkowska-Skrobek 2018]
Cloning in Klebsiella phage KP32: expressed in Escherichia coli BL21(DE3) cells [Majkowska-Skrobek 2018]
Purification in Klebsiella phage KP32: Ni-NTA column chromatography and gel filtration [Majkowska-Skrobek 2018]
Natural substrates and products in Klebsiella aerogenes: [D-Gal-(1-3)(D-GlcUA-(1-2))-alpha-D-Man-(1-3)-alpha-D-Gal]n + H2O -> D-Gal-(1-3)(D-GlcUA-(1-2))-alpha-D-Man-(1-3)-alpha-D-Gal (capsular, polysaccharide produced by Aerobacter aerogenes, hydrolyses the galactosyl-alpha-1,3-D-galactose linkages only in the complex substrate, bringing about depolymerization, the enzyme is phage-induced and serves to degrade the capsular polysaccharide of the host) [Yurewicz 1971a, Yurewicz 1971b]
Substrates and products in Klebsiella aerogenes: [D-Gal-(1-3)(D-GlcUA-(1-2))-alpha-D-Man-(1-3)-alpha-D-Gal]n + H2O -> D-Gal-(1-3)(D-GlcUA-(1-2))-alpha-D-Man-(1-3)-alpha-D-Gal (capsular, polysaccharide produced by Aerobacter aerogenes, hydrolyzes the galactosyl-alpha-1,3-D-galactose linkages only in the complex substrate, bringing about depolymerization) [Yurewicz 1971a, Yurewicz 1971b]
Metals and ions in Klebsiella aerogenes: metal ion not required [Yurewicz 1971b]
Inhibitors (-) in Klebsiella aerogenes: FeCl3 [Yurewicz 1971b]
Specific activity in Klebsiella aerogenes: 235 µmol/min/mg [Yurewicz 1971b]
Localisation in Klebsiella aerogenes: cytosol [Yurewicz 1971b]
Subunits in Klebsiella aerogenes: heptamer (heptamer: 4 * 63200 + 3 * 36400 or octamer: 4 * 63200 + 4 * 36400, SDS-PAGE) [Yurewicz 1971b]; octamer (octamer: 4 * 63200 + 4 * 36400 or heptamer: 4 * 63200 + 3 * 36400, SDS-PAGE) [Yurewicz 1971b]
Molecular weight in Klebsiella aerogenes: 36400 Da (octamer: 4 * 63200 + 4 * 36400 or heptamer: 4 * 63200 + 3 * 36400, SDS-PAGE) [Yurewicz 1971b]; 36400 Da (heptamer: 4 * 63200 + 3 * 36400 or octamer: 4 * 63200 + 4 * 36400, SDS-PAGE) [Yurewicz 1971b]; 63200 Da (octamer: 4 * 63200 + 4 * 36400 or heptamer: 4 * 63200 + 3 * 36400, SDS-PAGE) [Yurewicz 1971b]; 63200 Da (heptamer: 4 * 63200 + 3 * 36400 or octamer: 4 * 63200 + 4 * 36400, SDS-PAGE) [Yurewicz 1971b]; 379000 Da (sedimentation coefficient, diffusion coefficient) [Yurewicz 1971b]
pH optimum in Klebsiella aerogenes: 5.2 [Yurewicz 1971b]
pH range in Klebsiella aerogenes: 3.2-8 [Yurewicz 1971b]
Temperature optimum in Klebsiella aerogenes: 55 °C [Yurewicz 1971b]
Thermal stability in Klebsiella aerogenes: 68 °C (52% inactivation after 10 min) [Yurewicz 1971b]
Natural substrates and products in Klebsiella phage KP36: Klebsiella pneumoniae capsule exopolysaccharides + H2O -> ? [Majkowska-Skrobek 2016]
Function in Klebsiella phage KP36: physiological function (the enzyme significantly inhibits Klebsiella-induced mortality of Galleria mellonella larvae in a time-dependent manner. The enzyme does not affect the action of antibiotics against Klebsiella pneumoniae strains) [Majkowska-Skrobek 2016]
Subunits in Klebsiella phage KP36: trimer (3 * 93400, calculated from amino acid sequence) [Majkowska-Skrobek 2016]; trimer (3 * 94000, SDS-PAGE) [Majkowska-Skrobek 2016]
pH optimum in Klebsiella phage KP36: 4-7 [Majkowska-Skrobek 2016]
pH range in Klebsiella phage KP36: 4-7 (about 50% activity at pH 3.0, highest activity (about 98%) between pH 4.0 and 7.0, about 10% activity at pH 8.0, completely inactive at pH 9.0) [Majkowska-Skrobek 2016]
Temperature optimum in Klebsiella phage KP36: 20-37 °C [Majkowska-Skrobek 2016]
Temperature range in Klebsiella phage KP36: 20-70 °C (highest activity between 20 and 37°C, 95% activity at 45°C, 70% activity at 56-62°C, less than 60% activity at 70°C, completely inactive at 80°C) [Majkowska-Skrobek 2016]
pI in Klebsiella phage KP36: 5 (calculated from amino acid sequence) [Majkowska-Skrobek 2016]
pH stability in Klebsiella phage KP36: 4-7 (the enzyme remains active from pH 4.0-7.0 with relative activities ranging from 97.1-97.8% after a 30 min incubation. The activity diminishes substantially as the pH is lowered below 4.0 or raised above 7.0, to 54.6% and 14.0% of initial activity, respectively) [Majkowska-Skrobek 2016]
Thermal stability in Klebsiella phage KP36: 37-65 °C (the enzyme shows 100% and 77.6% activity after 1 h at 37°C and 45°C, respectively. The enzyme is completely inactive after 30 and 10 min at 56°C and 65°C, respectively . The melting temperature is 65°C) [Majkowska-Skrobek 2016]
Stability in Klebsiella phage KP36: the enzyme is susceptible to SDS denaturation and proteolytic cleavage [Majkowska-Skrobek 2016]
Cloning in Klebsiella phage KP36: expressed in Escherichia coli BL21(DE3) cells [Majkowska-Skrobek 2016]
Purification in Klebsiella phage KP36: Ni-NTA His-Bind resin column chromatography and Superdex S200 gel filtration [Majkowska-Skrobek 2016]
Natural substrates and products in Acinetobacter phage IME-200: bacterial surface polysaccharide + H2O -> ? [Liu 2019]
Function in Acinetobacter phage IME-200: physiological function (the enzyme degrades the bacterial surface exopolysaccharides of Actinetobacter baumannii types 208, 238, 420 and 1106) [Liu 2019]
Subunits in Acinetobacter phage IME-200: x * 75000, SDS-PAGE [Liu 2019]; x * 75141, calculated from amino acid sequence [Liu 2019]
pH optimum in Acinetobacter phage IME-200: 5 [Liu 2019]
pH range in Acinetobacter phage IME-200: 5-9 (the enzyme maintains high activity at temperatures ranging from pH 5.0 to 9.0) [Liu 2019]
Temperature optimum in Acinetobacter phage IME-200: 20 °C [Liu 2019]
Temperature range in Acinetobacter phage IME-200: 20-70 °C (the enzyme maintains high activity at temperatures ranging from 20 to 70°C. The enzymatic activity diminishes at 80°C) [Liu 2019]
Cloning in Acinetobacter phage IME-200: expressed in Escherichia coli BL21(DE3) cells [Liu 2019]
Purification in Acinetobacter phage IME-200: Ni-NTA column chromatography and Superdex S200 gel filtration [Liu 2019]
Substrates and products in Klebsiella phage K5-2: Klebsiella capsular polysaccharide + H2O -> Klebsiella capsular monosaccharides [Hsieh 2017]
Function in Klebsiella phage K5-2: physiological function (the enzyme is able to infect and grow on either capsular types K30/K69 and K5 or K8 and K5 of Klebsiella strains. Bacterial killing is observed when incubated Klebsiella strains with phages but not with purified enzymes) [Hsieh 2017]
Cloning in Klebsiella phage K5-2: expressed in Escherichia coli BL21(DE3) cells [Hsieh 2017]
Purification in Klebsiella phage K5-2: Ni-NTA column chromatography [Hsieh 2017]
Substrates and products in Klebsiella phage K5-4: Klebsiella capsular polysaccharide + H2O -> Klebsiella capsular monosaccharides [Hsieh 2017]
Function in Klebsiella phage K5-4: physiological function (the enzyme is able to infect and grow on either capsular types K30/K69 and K5 or K8 and K5 of Klebsiella strains. Bacterial killing is observed when incubated Klebsiella strains with phages but not with purified enzymes) [Hsieh 2017]
Cloning in Klebsiella phage K5-4: expressed in Escherichia coli BL21(DE3) cells [Hsieh 2017]
Purification in Klebsiella phage K5-4: Ni-NTA column chromatography [Hsieh 2017]
Substrates and products in Escherichia phage K1: K1 capsule polysaccharide + H2O -> ? [Lin 2017]
Function in Escherichia phage K1: physiological function (the enzyme actively degrades K1 capsule polysaccharide in vitro and sensitizes K1 bacteria to serum killing) [Lin 2017]
Subunits in Escherichia phage K1: octadecamer (18 * 76000, isoform K1E, SDS-PAGE) [Lin 2017]; trimer (3 * 103000, isoform K1F, SDS-PAGE) [Lin 2017]; trimer (3 * 93000, isoform K1H, SDS-PAGE) [Lin 2017]
Purification in Escherichia phage K1: HisPur Ni-NTA resin column chromatography [Lin 2017]
Natural substrates and products in Escherichia phage K30: K30 capsule polysaccharide + H2O -> ? [Lin 2017]
Subunits in Escherichia phage K30: trimer (3 * 97000, SDS-PAGE) [Lin 2017]
Purification in Escherichia phage K30: HisPur Ni-NTA resin column chromatography [Lin 2017]
Natural substrates and products in Acinetobacter phage AM24: the enzyme interacts specifically with capsular polysaccharides of Acinetobacter baumannii B05 [Popova 2019]
Natural substrates and products in Klebsiella pneumoniae capsular serotype K2: virus K2 hydrolyses capsule of Aerobacter aerogenesis using glucane hydrolase splitting alpha1,3-bond between galactose residues [Hsu 2013]

Enzyme: EC 3.2.1.87: capsular-polysaccharide endo-1,3-alpha-galactosidase.
Class: Hydrolases > Glycosylases > Glycosidases, i.e. enzymes that hydrolyse O- and S-glycosyl compounds
Synonyms: galactohydrolase, capsular polysaccharide, polysaccharide depolymerase
Protein in Klebsiella phage KP32: 37 (D1L2X0), 38 (D1L2X1) [Majkowska-Skrobek 2018]
Names used in Klebsiella phage KP32: capsule depolymerase [Majkowska-Skrobek 2018]; KP32gp37 [Majkowska-Skrobek 2018]; KP32gp38 [Majkowska-Skrobek 2018]
Protein in Klebsiella aerogenes: phage induced [Yurewicz 1971a, Yurewicz 1971b]
Protein in Klebsiella phage KP36: KP36_043 (K9L8R4) [Majkowska-Skrobek 2016]
Names used in Klebsiella phage KP36: depoKP36 [Majkowska-Skrobek 2016]; tailspike protein [Majkowska-Skrobek 2016]
Protein in Acinetobacter phage IME-200: A0A0P0IJ73 [Liu 2019]
Names used in Acinetobacter phage IME-200: capsule depolymerase [Liu 2019]; Dpo48 [Liu 2019]; polysaccharide depolymerase [Liu 2019]; tail fiber protein [Liu 2019]
Protein in Klebsiella phage K5-2: k52_037 (A0A219YHC0) [Hsieh 2017]
Names used in Klebsiella phage K5-2: capsule depolymerase [Hsieh 2017]; K30/K69 depolymerase [Hsieh 2017]; K30/K69dep [Hsieh 2017]; K5 depolymerase [Hsieh 2017]; K5dep [Hsieh 2017]; K8 depolymerase [Hsieh 2017]; K8dep [Hsieh 2017]; tail fiber protein [Hsieh 2017]
Protein in Klebsiella phage K5-4: k54_037 (A0A219YHG0) [Hsieh 2017]
Names used in Klebsiella phage K5-4: capsule depolymerase [Hsieh 2017]; K30/K69 depolymerase [Hsieh 2017]; K30/K69dep [Hsieh 2017]; K5 depolymerase [Hsieh 2017]; K5dep [Hsieh 2017]; K8 depolymerase [Hsieh 2017]; K8dep [Hsieh 2017]; tail fiber protein [Hsieh 2017]
Protein in Escherichia phage K1: studied in [Lin 2017]
Names used in Escherichia phage K1: K1E depolymerase (isoform) [Lin 2017]; K1F depolymerase (isoform) [Lin 2017]; K1H depolymerase (isoform) [Lin 2017]; phage capsule depolymerase [Lin 2017]
Protein in Escherichia phage K30: studied in [Lin 2017]
Names used in Escherichia phage K30: K30 depolymerase [Lin 2017]; K30 gp41 [Lin 2017]; phage capsule depolymerase [Lin 2017]
Protein in Acinetobacter phage AM24: studied in [Popova 2019]
Names used in Acinetobacter phage AM24: AM24 depolymerase [Popova 2019]; gp50 [Popova 2019]; tailspike protein [Popova 2019]
Protein in Klebsiella pneumoniae capsular serotype K2: studied in [Hsu 2013]

References:
[Yurewicz 1971a] Yurewicz, E.C.; Ghalambor, M.A.; Heath, E.C. The structure of Aerobacter aerogenes capsular polysaccharide (1971), J. Biol. Chem., 246, 5596-5606.
[Yurewicz 1971b] Yurewicz, E.C.; Ghalambor, M.A.; Duckworth, D.H.; Heath, E.C. Catalytic and molecular properties of a phage-induced capsular polysaccharide depolymerase (1971), J. Biol. Chem., 246, 5607-5616.
[Hsu 2013] Hsu, C.R.; Lin, T.L.; Pan, Y.J.; Hsieh, P.F.; Wang, J.T. Isolation of a bacteriophage specific for a new capsular type of Klebsiella pneumoniae and characterization of its polysaccharide depolymerase (2013), PLoS ONE, 8, e70092.
[Popova 2019] Popova, A.V.; Shneider, M.M.; Myakinina, V.P.; Bannov, V.A.; Edelstein, M.V.; Rubalskii, E.O.; Aleshkin, A.V.; Fursova, N.K.; Volozhantsev, N.V. Characterization of myophage AM24 infecting Acinetobacter baumannii of the K9 capsular type (2019), Arch. Virol., 164, 1493-1497 .
[Lin 2017] Lin, H.; Paff, M.L.; Molineux, I.J.; Bull, J.J. Therapeutic application of phage capsule depolymerases against K1, K5, and K30 capsulated E. coli in mice (2017), Front. Microbiol., 8, 2257 .
[Majkowska-Skrobek 2018] Majkowska-Skrobek, G.; Latka, A.; Berisio, R.; Squeglia, F.; Maciejewska, B.; Briers, Y.; Drulis-Kawa, Z. Phage-borne depolymerases decrease Klebsiella pneumoniae resistance to innate defense mechanisms (2018), Front. Microbiol., 9, 2517 .
[Liu 2019] Liu, Y.; Mi, Z.; Mi, L.; Huang, Y.; Li, P.; Liu, H.; Yuan, X.; Niu, W.; Jiang, N.; Bai, C.; Gao, Z. Identification and characterization of capsule depolymerase Dpo48 from Acinetobacter baumannii phage IME200 (2019), PeerJ, 7, e6173 .
[Hsieh 2017] Hsieh, P.F.; Lin, H.H.; Lin, T.L.; Chen, Y.Y.; Wang, J.T. Two T7-like bacteriophages, K5-2 and K5-4, each encodes two capsule depolymerases isolation and functional characterization (2017), Sci. Rep., 7, 4624 .
[Majkowska-Skrobek 2016] Majkowska-Skrobek, G.; Latka, A.; Berisio, R.; Maciejewska, B.; Squeglia, F.; Romano, M.; Lavigne, R.; Struve, C.; Drulis-Kawa, Z. Capsule-targeting depolymerase, derived from Klebsiella KP36 phage, as a tool for the development of anti-virulent strategy (2016), Viruses, 8, E324 .